(-)-DCA-C (cpd35154) in ModelSEED biochemistry

formula C20H19O7, charge -1, mass 371.366; SMILES COc1cc([C@@H]2Oc3c(OC)cc(/C=C/C(=O)[O-])cc3[C@H]2CO)ccc1O; InChIKey FHYQIQMSODIFCP-WARYXCEBSA-M

Synonyms: (-)-DCA C(1-); (-)-dehydrodiconiferyl acid; (-)-dehydrodiconiferyl acid(1-); (2E)-3-[(2R,3S)-2-(4-hydroxy-3-methoxyphenyl)-3-(hydroxymethyl)-7-methoxy-2,3-dihydro-1-benzofuran-5-yl]prop-2-enoate; (2E)-3-[(2R,3S)-2-(4-hydroxy-3-methoxyphenyl)-3-(hydroxymethyl)-7-methoxy-2,3-dihydrobenzofuran-5-yl] acrylate; spicatolignan B(1-)

MetaCyc CPD-17077; ChEBI 131932

Formed in:
- H2O + NAD + (-)-DCA-L => NADH + 2 H+ + (-)-DCA-C (rxn41197)
Consumed in:
- H2O + 2 ETR-Quinones + (-)-DCA-C <=> H+ + 2 ETR-Quinols + (-)-DCA-CC (rxn41012, EC 1.1.5.h)
- ETR-Quinones + (-)-DCA-C <=> ETR-Quinols + (-)-DCA-CL (rxn42777)
- H2O + 2 a_quinone + (-)-DCA-C <=> H+ + (-)-DCA-CC + 2 a quinol (rxn52843)
- a_quinone + (-)-DCA-C <=> (-)-DCA-CL + a quinol (rxn52844)